2,4,6-triiodophenol
Mus musculus, Comparative Toxicogenomics Database, MeSH C066859

2,4,6-triiodophenol results in increased expression of mRNA:
- Alkbh5, Fto, Mettl14, Mettl3, Wtap, Ythdf2 (PMID 38157273)

2,4,6-triiodophenol results in increased methylation of 3' UTR:
- Eif2ak2, Tnf (PMID 38157273)

2,4,6-triiodophenol results in increased expression of protein:
- Mettl3, Wtap (PMID 38157273)

2,4,6-triiodophenol results in decreased expression of protein:
- Ly6c1 (PMID 38157273)

2,4,6-triiodophenol results in increased methylation of 5' UTR:
- Tnf (PMID 38157273)

Interactions in context:
- 2,4,6-triiodophenol binds to and results in increased activity of NR1I2 protein (PMID 33049310)
- 2,4,6-triiodophenol binds to and results in increased activity of PPARG protein (PMID 33049310)

Effects on cell and tissue processes:
- 2,4,6-triiodophenol results in increased mRNA methylation, in Macrophages, Cell Line (PMID 38157273)
- 2,4,6-triiodophenol results in increased negative regulation of phagocytosis, engulfment, in Macrophages, Cell Line (PMID 38157273)
